Neural crest cell migration enabled by col2a1a Drer
Organism: Danio rerio
Type: Gene Ontology causal activity model

Activities:
1. activity of col2a1a [mutant phenotype: PMID 36278547]
   is causally upstream of or within neural crest cell migration [mutant phenotype: PMID 36278547]

2. activity of col2a1a [mutant phenotype: PMID 36278547]
   is causally upstream of or within eye morphogenesis [mutant phenotype: PMID 36278547]

Gene products: col2a1a